Regulated entity: R2TP core co-chaperone
Type: complex
Organism: Homo sapiens
Identifier: SIGNOR-C515
Members: RPAP3, PIH1D1, RUVBL2, RUVBL1

Curated causal relations that act on it:
1. PIH1D1 (PIH1 domain-containing protein 1) is a component of R2TP core co-chaperone (complex).
  Evidence (PMID 29662061; Homo sapiens): Here we use cryo-EM and biochemical studies on the human R2TP core (RUVBL1-RUVBL2-RPAP3-PIH1D1) which reveal the distinctive role of RPAP3, distinguishing metazoan R2TP from the smaller yeast equivalent. RPAP3 spans both faces of a single RUVBL ring, providing an extended scaffold that recruits clients and provides a flexible tether for HSP90.
2. RPAP3 (RNA polymerase II-associated protein 3) is a component of R2TP core co-chaperone (complex).
  Evidence (PMID 29662061; Homo sapiens): Here we use cryo-EM and biochemical studies on the human R2TP core (RUVBL1-RUVBL2-RPAP3-PIH1D1) which reveal the distinctive role of RPAP3, distinguishing metazoan R2TP from the smaller yeast equivalent. RPAP3 spans both faces of a single RUVBL ring, providing an extended scaffold that recruits clients and provides a flexible tether for HSP90.
3. RUVBL1 (RuvB-like 1) is a component of R2TP core co-chaperone (complex).
  Evidence (PMID 29662061; Homo sapiens): Here we use cryo-EM and biochemical studies on the human R2TP core (RUVBL1-RUVBL2-RPAP3-PIH1D1) which reveal the distinctive role of RPAP3, distinguishing metazoan R2TP from the smaller yeast equivalent. RPAP3 spans both faces of a single RUVBL ring, providing an extended scaffold that recruits clients and provides a flexible tether for HSP90.
4. RUVBL2 (RuvB-like 2) is a component of R2TP core co-chaperone (complex).
  Evidence (PMID 29662061; Homo sapiens): Here we use cryo-EM and biochemical studies on the human R2TP core (RUVBL1-RUVBL2-RPAP3-PIH1D1) which reveal the distinctive role of RPAP3, distinguishing metazoan R2TP from the smaller yeast equivalent. RPAP3 spans both faces of a single RUVBL ring, providing an extended scaffold that recruits clients and provides a flexible tether for HSP90.